CEBPG
Organism: Homo sapiens
Identifier: P53567
Protein name: CCAAT/enhancer-binding protein gamma

Regulation collected from pathway and interaction resources:
CEBPE (CCAAT/enhancer-binding protein epsilon) activates CEBPG [Lit-BM-17, SIGNOR; PMID 15588942, 23661758]
AR (Androgen receptor) regulates transcription of CEBPG [HTRIdb; PMID 20610535]
CEBPB (CCAAT/enhancer-binding protein beta) induces transcription of CEBPG [ExTRI, NTNU.Curated; PMID 15110775]
hsa-miR-125b targets the mRNA of CEBPG [miRecords; PMID 18056640]
Binding partners, no direction known: ATF2 [HINT, HPRD, IntAct; PMID 20102225, 33961781, 12805554, 23661758]; ATF3 [HINT, IntAct, SPIKE; PMID 20102225, 20211142, 23661758, 16189514]; ATF4 [HINT, HPRD, HuRI, InnateDB, IntAct, SPIKE; PMID 1371974, 20102225, 25416956, 20211142, 23661758, 32296183, 16189514]; ATF5 [HINT, HPRD, HuRI, IntAct; PMID 1371974, 20102225, 20211142, 23661758, 32296183]; BATF [IntAct, SPIKE; PMID 20102225, 23661758, 16189514]; CEBPB [BioGRID, HINT, HPRD; PMID 12177065, 20102225]; CEBPD [HINT, HPRD; PMID 12177065, 20102225]; CREB3L3 [HPRD, SPIKE; PMID 12805554, 16713569]; DDIT3 [HINT, HPRD, InnateDB, IntAct, SPIKE; PMID 12618752, 20102225, 33961781, 16189514, 20211142, 23661758]; DDIT3 [HINT, HPRD, InnateDB, IntAct, SPIKE; PMID 12618752, 20102225, 33961781, 16189514, 20211142, 23661758]; FOS [HPRD, SPIKE; PMID 7665092, 16189514]; MLLT6 [HINT, HPRD, IntAct, SPIKE; PMID 33961781, 16189514, 16713569]; POLR2M [HPRD, SPIKE; PMID 16189514]; POLR2M [HPRD, SPIKE; PMID 16189514]

Intercellular roles and location: intracellular